Organism: Homo sapiens
Assembly: Heterodimer

Components:
- CCNC (Cyclin-C, UniProt P24863), 1 copy
- CDK8 (Cyclin-dependent kinase 8, UniProt P49336), 1 copy

EC: 2.7.11.22, 2.7.11.23
Rhea reactions: RHEA:17989, RHEA:46608, RHEA:10216
Reactome: R-HSA-1604465
PDB structures: 3RGF
ChEMBL targets: CHEMBL3038474
Evidence: physical interaction evidence used in manual assertion (ECO:0000353); intact:EBI-6868066
References: PMID 23643644

Complex: Cyclin C-CDK8 complex
Complex Portal accession: CPX-1969
Also called: Cyclin-dependent kinase 8/cyclin C complex; CCNC-CDK8 complex; CDK8-CycC complex; CycC-CDK8 complex; Cyclin-dependent protein kinase holoenzyme complex

Cyclin-dependent protein kinase complex. Forms part of the Mediator complex and also the CDK module sub-complex but also exists as a heterodimer which is involved in transcription and regulation of transcription initiation from RNA polymerase II promoter. Decreases Notch acetylation and transcriptional activity.

Properties: In accordance with the common CDK activation mechanism, association of CDK8/CycC leads to an active “alpha-C helix pushed-in” conformation and relieves the steric block to the catalytic cleft. In a second step, most other CDKs get activated via phosphorylation of the T-loop however the CDK8 activation loop appears not to be phosphorylated.

Gene Ontology: cyclin-dependent protein serine/threonine kinase activity (GO:0004693); cyclin-dependent protein kinase holoenzyme complex (GO:0000307); positive regulation of transcription from RNA polymerase II promoter (GO:0045944); ATP binding (GO:0005524)